Possible Homo sapiens genes, matched automatically to the figure's text: SLC2A4, PRKAG3, MAPK3, PRKAA1, MAPK14, MAPK1, PRKAB1, RPTOR, NAMPT, PRKAA2, MAPK11, PRKAB2, MAPK8, PRKAG1, MAPK12, MTOR, MAPK9, MAPK13, MAPK10, PRKAG2, TSC2

Caption: During infection, manipulation of host AMPK activity is essential in the establishment and/or maintenance of infection. Virus infection may result in the stimulation (A) or inhibition (B) of AMPK to support virus growth and replication. AMPK, AMP-activated protein kinase; CaMKKβ, calcium/calmodulin-dependent protein kinase kinase β; GLUT4, glucose transporter 4; Nampt, nicotinamidephosphoribosyltransferase; MKK3/6, MAPK kinase 3/6; mTORC1, mechanistic target of rapamycin complex 1; LKB1, liver kinase B1; LMP1, latent membrane protein 1; NS5A, viral nonstructural protein 5A; p38 MAPK, p38 mitogen-activated protein kinase; SIRT1, Sirtuin 1; TSC2, Tuberous sclerosis 2; ULK1, Unc-51-like kinase 1.
Paper: AMP-activated protein kinase as a target for pathogens: friends or foes?. Diana Moreira, et al. Curr Drug Targets. 2016;17(8):942-953. PMC5387108, F2a
Pathway figure: AMP-activated protein kinase as a target for pathogens: friends or foes?
